D-3-Hydroxyhexanoyl-[acp] (cpd11479) in ModelSEED biochemistry

formula C17H31N2O9PRS, charge -2, mass 471.0; SMILES *[NH2+][C@@H](COP(=O)([O-])OCC(C)(C)[C@@H](O)C(=O)NCCC(=O)NCCSC(=O)C[C@H](O)CCC)C(*)=O

Synonyms: (R)-3-Hydroxyhexanoyl-[acp]; (R)-3-Hydroxyhexanoyl-[acyl-carrier protein]; D-3-Hydroxyhexanoyl-[acyl-carrier protein]; O-(S-3R-hydroxyhexanoylpantetheine-4'-phosphoryl)-L-serine residue; O-(S-3R-hydroxyhexanoylpantetheine-4'-phosphoryl)-L-serine(1-) residue; R-3-hydroxyhexanoyl-ACPs; a (3R)-3-hydroxyhexanoyl-[acp]; a beta-hydroxyhexanoyl-[acp]

KEGG C05747; MetaCyc R-3-hydroxyhexanoyl-ACPs; ChEBI 78457; BiGG 3hhexACP

Consumed in:
- D-3-Hydroxyhexanoyl-[acp] <=> H2O + (2E)-Hexenoyl-[acp] (rxn05330, EC 2.3.1.85, 2.3.1.86)
- NADP + D-3-Hydroxyhexanoyl-[acp] <=> NADPH + 3-Oxohexanoyl-[acp] (rxn05337, EC 1.1.1.100, 2.3.1.85)
- CoA + H+ + D-3-Hydroxyhexanoyl-[acp] <=> ACP + (R)-Hydroxyhexanoyl-CoA (rxn12757)